POMGNT1: pathway-derived functional interactions
Reactome functional interaction network. Organism: Homo sapiens.

- POMGNT1 acts on [catalysis] DAG1.